mel-10 (WB:WBGene00003195)
Organism: Caenorhabditis elegans
Type: Gene Ontology causal activity model

Annotated activities:
- WBGene00003195 acts causally upstream of or within embryo development ending in birth or egg hatching [mutant phenotype: PMID 3224814]